Kinase: Hipk2 (homeodomain interacting protein kinase 2)
Species: Mus musculus
Database: PhosphoSitePlus kinase-substrate dataset
Notation: residue and position, then seven residues on each side, with modifiable residues in lower case

Substrates (5):
- Pdx1 (pancreatic and duodenal homeobox 1): S211 KEEDKKRsSGtPSGG (in vitro, human kinase); S269 LPsGLSVsPQPSSIA (in vivo and in vitro, human kinase); T214 DKKRsSGtPSGGGGG (in vitro, human kinase)
- Mecp2 (methyl CpG binding protein 2): S80 AVPEAsAsPKQRRsI (in vivo)
- Hipk2 (homeodomain interacting protein kinase 2): Y361 SKAVCStyLQsRYYR in Pkinase (in vitro); Y361 SKAVCStyLQsRYYR in Pkinase (in vivo, human kinase)
- Trp53 (transformation related protein 53): S58 EEFFEGPsEALRVSG (in vivo, human kinase)
- Pax6 (paired box 6): T373 GRSYDTYtPPHMQTH (in vivo and in vitro, human kinase); T304 QPIPQPTtPVsSFTS (in vivo and in vitro, human kinase); T281 QRRQASNtPSHIPIS (in vivo and in vitro, human kinase)
